Tricarboxylic acid cycle in Shewanella loihica (strain ATCC BAA-1088 / PV-4)

Class: Carbohydrate metabolism

Sub-pathway: succinate from succinyl-CoA (ligase route)
Step 1 of 1: Succinate--CoA ligase [ADP-forming] subunit beta, gene sucC (Shew_1657), UniProt A3QDH6, EC 6.2.1.5
  succinyl-CoA + ADP + phosphate => succinate + ATP + CoA [RHEA:17661]
  succinyl-CoA + GDP + phosphate => GTP + succinate + CoA [RHEA:22120]
  Cofactors: Mg(2+)
  Evidence for the pathway: by sequence model
